E9Q604
Organism: Mus musculus

Ligands in cell-cell communication lists:
1. A0A0G2JF74: listed by OmniPath ligrecextra; PMID 32196115
2. A0A338P7D0: listed by OmniPath ligrecextra; PMID 32196115, 10845911
3. Apob (Apolipoprotein B-100): listed by OmniPath ligrecextra; PMID 32196115
4. C3 (Complement C3): listed by OmniPath ligrecextra; stimulation; PMID 11073102, 26293614, 24065820, 4062888
5. Ccn1 (CCN family member 1): listed by OmniPath ligrecextra; stimulation; PMID 12036876
6. Ccn2 (CCN family member 2): listed by OmniPath ligrecextra; stimulation; PMID 12736251, 12036876
7. Cd40lg (CD40 ligand): listed by OmniPath ligrecextra; PMID 32196115, 17372166
8. E9Q8B5: listed by OmniPath ligrecextra; PMID 9558116
9. E9Q8I0: listed by OmniPath ligrecextra; PMID 9558116
10. F10 (Coagulation factor X): listed by OmniPath ligrecextra; PMID 32196115, 2835359
11. Fga (Fibrinogen alpha chain): listed by OmniPath ligrecextra; PMID 16601240, 11588042
12. Fgb (Fibrinogen beta chain): listed by OmniPath ligrecextra; PMID 16601240
13. Hp (Haptoglobin): listed by OmniPath ligrecextra; PMID 8786317, 11967116
14. Icam1 (Intercellular adhesion molecule 1): listed by OmniPath ligrecextra; PMID 11073102, 9488691
15. Icam2 (Intercellular adhesion molecule 2): listed by OmniPath ligrecextra; PMID 10352278
16. Icam4 (Intercellular adhesion molecule 4): listed by OmniPath ligrecextra; stimulation; PMID 10846180, 15355350
17. Kng1 (Kininogen-1): listed by OmniPath ligrecextra; PMID 32196115, 10845911
18. Mmp9 (Matrix metalloproteinase-9): listed by OmniPath ligrecextra; PMID 32196115, 12824186
19. Plau (Urokinase-type plasminogen activator): listed by OmniPath ligrecextra; PMID 21969013
20. Plg (Plasminogen): listed by OmniPath ligrecextra; PMID 32196115
21. Spon2 (Spondin-2): listed by OmniPath ligrecextra; PMID 16105980, 30869196